Target: S100A12
Organism: Homo sapiens
Identifier: P80511
Protein name: Protein S100-A12

Regulation collected from pathway and interaction resources:
- Signalling regulators without a cited paper, each activates S100A12: TPSAB1 [Wang]
- Small molecules without a cited paper, each acts on S100A12: 126941 [CancerDrugsDB]
- Binding partners, no direction known: AGER [HPRD, InnateDB; PMID 10399917, 19727205]; NTHL1 [Cui2007, Wang]; S100A12 [HINT, HPRD, InnateDB; PMID 10666601, 11134923, 11856825, 12777802, 19386136, 19501594, 24057444, 10976885]; TLR2 [Cui2007, Wang]

Intercellular roles and location: extracellular, intracellular, ligand, plasma membrane, secreted